RFC2-RIalpha complex 2

Organism: Homo sapiens

Subunits
Serine/threonine-protein phosphatase 2A 65 kDa regulatory subunit A alpha isoform (PPP2R1A, UniProt P30153). The PR65 subunit of protein phosphatase 2A serves as a scaffolding molecule to coordinate the assembly of the catalytic subunit and a variable regulatory B subunit. Required for proper chromosome segregation and for centromeric localization of SGOL1 in mitosis.
Replication factor C subunit 4 (RFC4, UniProt P35249). The elongation of primed DNA templates by DNA polymerase delta and epsilon requires the action of the accessory proteins proliferating cell nuclear antigen (PCNA) and activator 1. This subunit may be involved in the elongation of the multiprimed DNA template.